Curated chemical-gene interactions, Comparative Toxicogenomics Database
Organism: Rattus norvegicus

The compound results in increased phosphorylation of protein:
- Akt1, Mapk1, Mapk3, Pten (PMID 26437446)

The compound analog binds to protein:
- Ar (PMID 16934689)

The compound binds to protein:
- Ar (PMID 26485406)

The compound affects the expression of mRNA:
- Avp (PMID 20810896)

The compound results in decreased phosphorylation of protein:
- Src (PMID 26437446)

Interactions in context:
- the compound promotes the reaction [Testosterone results in increased phosphorylation of AKT1 protein] (PMID 26437446)
- Wortmannin inhibits the reaction [the compound results in increased phosphorylation of AKT1 protein] (PMID 26437446)
- the compound inhibits the reaction [Metribolone binds to AR protein] (PMID 23146716, 26485406)
- the compound results in decreased expression of and affects the localization of GJA1 protein (PMID 26437446)
- [Testosterone co-treated with the compound] results in decreased expression of GJA1 protein (PMID 26437446)
- Wortmannin inhibits the reaction [the compound results in decreased expression of GJA1 protein] (PMID 26437446)
- 2-(2-chloro-4-iodophenylamino)-N-cyclopropylmethoxy-3,4-difluorobenzamide inhibits the reaction [the compound results in increased phosphorylation of MAPK1 protein] (PMID 26437446)
- the compound promotes the reaction [Testosterone results in increased phosphorylation of MAPK1 protein] (PMID 26437446)
- 2-(2-chloro-4-iodophenylamino)-N-cyclopropylmethoxy-3,4-difluorobenzamide inhibits the reaction [the compound results in increased phosphorylation of MAPK3 protein] (PMID 26437446)
- the compound promotes the reaction [Testosterone results in increased phosphorylation of MAPK3 protein] (PMID 26437446)
- the compound promotes the reaction [Testosterone results in increased phosphorylation of PTEN protein] (PMID 26437446)
- the compound inhibits the reaction [Testosterone results in increased phosphorylation of SRC protein] (PMID 26437446)

Compound: hydroxyflutamide (MeSH C014290)
